MTA1 (metastasis associated 1)
Signalling relations curated in SPIKE. Organism: Homo sapiens.

- Member of: Mi-2/NuRD (complex)
- Upstream: MIR661 inhibits (-) MTA1. Luciferase activity assay [Reddy 2009, PMID 19584269]
- Upstream: MIR559 inhibits (-) MTA1. Luciferase activity assay [Reddy 2009, PMID 19584269]
- Downstream: MTA1 inhibits (-) SIX3 by physical interaction [Kumar 2010, PMID 20682799]
- Downstream: MTA1 activates (+) WNT1 by transcription regulation [Kumar 2010, PMID 20682799]
- Downstream: MTA1 inhibits (-) ESR1 by transcription regulation [Mazumdar 2001, PMID 11146623]
- Downstream: MTA1 inhibits (-) BRCA1 by transcription regulation [Molli 2008, PMID 17922032]
- Interacts with: DDX18 (IP) [PMID 16169070]; ESR1 [PMID 18451880]; FOXP1 [PMID 20185820]; GRB2 (IP) [PMID 16189514]; CCNH (IP) [PMID 16189514]; MNAT1 (IP) [PMID 16189514]; HIF1A [PMID 16511565]; TP53 (IP) [PMID 16713569]; GPR183 (IP) [PMID 16169070]; RBBP4 (IP) [PMID 16189514]; HDAC1 (IP) [PMID 16189514, 16511565]; NELFCD (IP) [PMID 16169070]